Organism: Homo sapiens

Regulation collected from pathway and interaction resources:
[this gene product] ([this gene product]) acts on [this gene product] [connectomeDB2020; PMID 18227064]

Intercellular roles and location: adhesion, cell adhesion, cell surface, cell surface ligand, ligand, plasma membrane, plasma membrane transmembrane, receptor, transmembrane, transmembrane predicted

Target: LRFN3
Identifier: Q9BTN0
Protein name: Leucine-rich repeat and fibronectin type-III domain-containing protein 3